Ligand: CLEC1B
Organism: Homo sapiens
Protein name: C-type lectin domain family 1 member B

Receptors in cell-cell communication lists:
PDPN (Podoplanin): listed by ConnectomeDB2025, ICELLNET (via LIANA), ICELLNET v2, LIANA consensus; PMID 25458834, 17616532
KLRB1 (Killer cell lectin-like receptor subfamily B member 1): listed by CellChatDB (via LIANA), CellChatDB v2, LIANA consensus; CLEC signalling; cell-cell contact; PMID 24223577